Caption: Global metabolic shift in Mtb CCM is required for forming persisters. (A) Mtb CCM activities are required for its replication. Enzymatic steps dedicated to glycolysis are depicted in green, the TCA cycle in brown, the MCC in purple, and the nitrogen metabolism in teal. (B) Mtb shifts CCM carbon fluxes to form persisters. Rerouted pathways are indicated by red arrows. The trehalose-mediated catalytic shift leads to catabolic remodeling of TDM/TMM, which increases the carbon flux towards the biosynthesis of upper glycolytic intermediates and the PPP, while downregulating the flux to the lower glycolysis. Carbon flow through the glyoxylate shunt and MCC is upregulated to increase the biosynthesis of succinate. Toxic accumulation of MCC intermediates is accompanied by increasing glutamate synthase activity (GltB/D), an activity known to neutralize MCC-mediated metabolic intoxication. Abbreviations are as follows: TMM, trehalose monomycoate; TDM, trehalose dimycolate; FBP, fructose 1,6 bisphosphate; PEP, phosphoenolpyruvate, 2M(I)C, 2-methyl (iso)citrate; OAA, oxaloacetate; αKG, alpha-ketoglutarate; Succ, Succinate; Pro-CoA, propionyl-CoA; GABA, γ-aminobutyric acid; GS, glyoxylate shunt; PPP, pentose phosphate pathway. Figures were created by BioRender.com.
Paper: Central carbon metabolism remodeling as a mechanism to develop drug tolerance and drug resistance in Mycobacterium tuberculosis . Hyungjin Eoh, et al. Front Cell Infect Microbiol. 2022;12:958240. PMC9441700, F2
Pathway figure: Central carbon metabolism remodeling as a mechanism to develop drug tolerance and drug resistance in Mycobacterium tuberculosis
